Caption: (a) Sustained exposure to AA is harmful for proximal tubular epithelial cells (PTEC) leading to incomplete proliferation of PTEC resulting in apoptosis inhibition. These surviving cells secrete transforming growth factor beta (TGFβ) among several other pro-inflammatory and pro-fibrotic paracrine factors. In this microenvironment, kidney perivascular cells (resident fibroblasts and pericytes) expressing platelet-derived growth factor receptor beta (PDGFRβ) are activated into interstitial myofibroblasts. Peritubular capillary damage can occur also after AA intoxication or secondary to dysregulation of pericytes homeostasis. (b) Design of study using anti-TGFβ antibody (1D11) evaluating the effects of TGFβ signaling pathway inhibition on tubular, endothelial and perivascular cells injuries in acute phase of AAN in Wistar rats.
Paper: Blocking TGF-β Signaling Pathway Preserves Mitochondrial Proteostasis and Reduces Early Activation of PDGFRβ+ Pericytes in Aristolochic Acid Induced Acute Kidney Injury in Wistar Male Rats. Agnieszka A. Pozdzik, et al. PLoS One. 2016;11(7):e0157288. PMC4933370, Fig 2
Pathway figure: Blocking TGFB Signaling Pathway Preserves Mitochondrial Proteostasis and Reduces Early Activation of PDGFRB+ Pericytes in Aristolochic Acid Induced Acute Kidney Injury in Wistar Male Rats
